Ctbp1-HDAC5-Hdac9 complex
Organism: Mammalia
Source: CORUM 5.0

Subunits:
1. Ctbp1
2. HDAC5
3. Hdac9